Peptidoglycan biosynthesis in Yersinia pseudotuberculosis serotype I (strain IP32953)

Class: Cell wall biogenesis

Member: D-alanine--D-alanine ligase, gene ddl (YPTB0690), UniProt Q66EK3, EC 6.3.2.4
  2 D-alanine + ATP = D-alanyl-D-alanine + ADP + phosphate + H(+) [RHEA:11224]
  Cofactors: Mg(2+), Mn(2+)
  Location: Cytoplasm
  Evidence for the pathway: by sequence model
Member: Phospho-N-acetylmuramoyl-pentapeptide-transferase, gene mraY (YPTB0685), UniProt Q66EK8, EC 2.7.8.13
  UDP-N-acetyl-alpha-D-muramoyl-L-alanyl-gamma-D-glutamyl-meso-2,6-diaminopimeloyl-D-alanyl-D-alanine + di-trans,octa-cis-undecaprenyl phosphate = di-trans,octa-cis-undecaprenyl diphospho-N-acetyl-alpha-D-muramoyl-L-alanyl-D-glutamyl-meso-2,6-diaminopimeloyl-D-alanyl-D-alanine + UMP [RHEA:28386]
  Cofactors: Mg(2+)
  Location: Cell inner membrane; Multi-pass membrane protein
  Evidence for the pathway: by sequence model
Member: Biosynthetic peptidoglycan transglycosylase, gene mtgA (YPTB3497), UniProt Q3V7N9, EC 2.4.99.28
  [GlcNAc-(1->4)-Mur2Ac(oyl-L-Ala-gamma-D-Glu-L-Lys-D-Ala-D-Ala)](n)-di-trans,octa-cis-undecaprenyl diphosphate + beta-D-GlcNAc-(1->4)-Mur2Ac(oyl-L-Ala-gamma-D-Glu-L-Lys-D-Ala-D-Ala)-di-trans,octa-cis-undecaprenyl diphosphate = [GlcNAc-(1->4)-Mur2Ac(oyl-L-Ala-gamma-D-Glu-L-Lys-D-Ala-D-Ala)](n+1)-di-trans,octa-cis-undecaprenyl diphosphate + di-trans,octa-cis-undecaprenyl diphosphate + H(+) [RHEA:23708]
  Location: Cell inner membrane; Single-pass membrane protein
  Function: Peptidoglycan polymerase that catalyzes glycan chain elongation from lipid-linked precursors.
  Evidence for the pathway: by sequence model
Member: UDP-N-acetylglucosamine 1-carboxyvinyltransferase, gene murA (YPTB3513), UniProt Q665K4, EC 2.5.1.7
  phosphoenolpyruvate + UDP-N-acetyl-alpha-D-glucosamine = UDP-N-acetyl-3-O-(1-carboxyvinyl)-alpha-D-glucosamine + phosphate [RHEA:18681]
  Location: Cytoplasm
  Evidence for the pathway: by sequence model
Member: UDP-N-acetylenolpyruvoylglucosamine reductase, gene murB (YPTB0272), UniProt Q66FR3, EC 1.3.1.98
  UDP-N-acetyl-alpha-D-muramate + NADP(+) = UDP-N-acetyl-3-O-(1-carboxyvinyl)-alpha-D-glucosamine + NADPH + H(+) [RHEA:12248]
  Cofactors: FAD
  Location: Cytoplasm
  Evidence for the pathway: by sequence model
Member: UDP-N-acetylmuramate--L-alanine ligase, gene murC (YPTB0689), UniProt Q66EK4, EC 6.3.2.8
  UDP-N-acetyl-alpha-D-muramate + L-alanine + ATP = UDP-N-acetyl-alpha-D-muramoyl-L-alanine + ADP + phosphate + H(+) [RHEA:23372]
  Location: Cytoplasm
  Evidence for the pathway: by sequence model
Member: UDP-N-acetylmuramoylalanine--D-glutamate ligase, gene murD (YPTB0686), UniProt Q66EK7, EC 6.3.2.9
  UDP-N-acetyl-alpha-D-muramoyl-L-alanine + D-glutamate + ATP = UDP-N-acetyl-alpha-D-muramoyl-L-alanyl-D-glutamate + ADP + phosphate + H(+) [RHEA:16429]
  Location: Cytoplasm
  Function: Cell wall formation. Catalyzes the addition of glutamate to the nucleotide precursor UDP-N-acetylmuramoyl-L-alanine (UMA).
  Evidence for the pathway: by sequence model
Member: UDP-N-acetylglucosamine--N-acetylmuramyl-(pentapeptide) pyrophosphoryl-undecaprenol N-acetylglucosamine transferase, gene murG (YPTB0688), UniProt Q66EK5, EC 2.4.1.227
  di-trans,octa-cis-undecaprenyl diphospho-N-acetyl-alpha-D-muramoyl-L-alanyl-D-glutamyl-meso-2,6-diaminopimeloyl-D-alanyl-D-alanine + UDP-N-acetyl-alpha-D-glucosamine = di-trans,octa-cis-undecaprenyl diphospho-[N-acetyl-alpha-D-glucosaminyl-(1->4)]-N-acetyl-alpha-D-muramoyl-L-alanyl-D-glutamyl-meso-2,6-diaminopimeloyl-D-alanyl-D-alanine + UDP + H(+) [RHEA:31227]
  Location: Cell inner membrane; Peripheral membrane protein; Cytoplasmic side
  Evidence for the pathway: by sequence model
Member: Glutamate racemase, gene murI (YPTB0126), UniProt Q66G56, EC 5.1.1.3
  L-glutamate = D-glutamate [RHEA:12813]
  Function: Provides the (R)-glutamate required for cell wall biosynthesis.
  Evidence for the pathway: by sequence model
